acetyl-CoA C-acetyltransferase (ERG10, UniProt P41338)

Organism: Saccharomyces cerevisiae S288C
EC: 2.3.1.9

Function
Catalyzes the formation of acetoacetyl-CoA in the biosynthesis of mevalonate, an intermediate required for the biosynthesis of sterols and nonsterol isoprenoids.

Reactions catalysed
Acetyl-CoA <=> Coenzyme A + Acetoacetyl-CoA